Syt4 (MGI:MGI:101759)
GO-CAM causal activity model. Organism: Mus musculus.

Annotated activities:
- Syt4 has calcium ion binding [PMID 15197251]
- Syt4 acts causally upstream of or within neurotransmitter secretion [PMID 15197251]
Other statements:
- Syt4 (located in neuron projection) [PMID 15197251]
- Syt4 (located in perinuclear region of cytoplasm) [PMID 15197251]